phenyl-N-tert-butylnitrone
Oryctolagus cuniculus, Comparative Toxicogenomics Database, MeSH C029217

Interactions in context:
- phenyl-N-tert-butylnitrone inhibits the reaction [Thalidomide results in decreased expression of FGF10 mRNA] (PMID 12242718)
- phenyl-N-tert-butylnitrone inhibits the reaction [Thalidomide results in decreased expression of FGF8 mRNA] (PMID 12242718)
- phenyl-N-tert-butylnitrone inhibits the reaction [Thalidomide results in decreased activity of [NFKB1 protein binds to RELA protein]] (PMID 14713331)
- phenyl-N-tert-butylnitrone inhibits the reaction [Thalidomide results in decreased expression of TWIST1 mRNA] (PMID 12242718)
